Pantothenate and CoA Metabolism in Mycobacterium tuberculosis H37Rv
Subsystem of iNJ661, a genome-scale metabolic model of Mycobacterium tuberculosis H37Rv. It holds 20 reactions and 19 genes.

- NAD+ + NADPH ⇌ NADH + NADP+ in the cytosol. NAD transhydrogenase (EC 1.6.1.3, 1.6.1.2, 1.6.1.1), encoded by sthA.
- Dihydroxyacetone phosphate + Iminoaspartate → 2 H2O + Phosphate + Quinolinate in the cytosol. Quinolinate synthase (EC 2.5.1.72), encoded by nadA.
- 2 H+ + 5-Phospho-alpha-D-ribose 1-diphosphate + Quinolinate → CO2 + Nicotinate D-ribonucleotide + Diphosphate in the cytosol. Nicotinate-nucleotide diphosphorylase (carboxylating) (EC 2.4.2.19), encoded by nadC.
- ATP + H+ + Nicotinate D-ribonucleotide → Deamino-NAD+ + Diphosphate in the cytosol. Nicotinate-nucleotide adenylyltransferase (EC 2.7.7.18, 2.7.7.1), encoded by nadD.
- H+ + Nicotinate + 5-Phospho-alpha-D-ribose 1-diphosphate ⇌ Nicotinate D-ribonucleotide + Diphosphate in the cytosol. NAPRTase (rev) (EC 2.4.2.11), encoded by pncB2.
- H2O + O2 + Pyridoxamine 5'-phosphate → Hydrogen peroxide + Ammonium + Pyridoxal 5'-phosphate in the cytosol. Pyridoxamine 5'-phosphate oxidase (EC 1.4.3.5), encoded by pdxH.
- O2 + Pyridoxine 5'-phosphate ⇌ Hydrogen peroxide + Pyridoxal 5'-phosphate in the cytosol. Pyridoxine 5'-phosphate oxidase (EC 1.4.3.5), encoded by pdxH.
- 3-Methyl-2-oxobutanoate + H2O + 5,10-Methylenetetrahydrofolate → 2-Dehydropantoate + 5,6,7,8-Tetrahydrofolate in the cytosol. 3-methyl-2-oxobutanoate hydroxymethyltransferase (EC 2.1.2.11), encoded by panB.
- 2-Dehydropantoate + H+ + NADPH → NADP+ + (R)-Pantoate in the cytosol. 2-dehydropantoate 2-reductase (EC 1.1.1.169), encoded by Rv2573.
- Beta-Alanine + ATP + (R)-Pantoate → AMP + H+ + (R)-Pantothenate + Diphosphate in the cytosol. Pantothenate synthase (EC 6.3.2.1), encoded by panC.
- ATP + (R)-Pantothenate → D-4'-Phosphopantothenate + ADP + H+ in the cytosol. Pantothenate kinase (EC 2.7.1.33), encoded by coaA.
- D-4'-Phosphopantothenate + CTP + L-Cysteine → N-((R)-4-Phosphopantothenoyl)-L-cysteine + CMP + H+ + Diphosphate in the cytosol. Phosphopantothenate-cysteine ligase (EC 6.3.2.5), encoded by dfp.
- N-((R)-4-Phosphopantothenoyl)-L-cysteine + H+ → CO2 + Pantetheine 4'-phosphate in the cytosol. Phosphopantothenoylcysteine decarboxylase (EC 4.1.1.36), encoded by dfp.
- ATP + H+ + Pantetheine 4'-phosphate → Dephospho-CoA + Diphosphate in the cytosol. Pantetheine-phosphate adenylyltransferase (EC 2.7.7.3), encoded by kdtB.
- ATP + Dephospho-CoA → ADP + CoA + H+ in the cytosol. Dephospho-CoA kinase (EC 2.7.1.24), encoded by coaE.
- H2O + Nicotinamide → Nicotinate + Ammonium in the cytosol. Nicotinamidase (EC 3.5.1.19), encoded by pncA.
- NAD+ + NADPH → NADH + NADP+ in the cytosol. NAD transhydrogenase (EC 1.6.1.3, 1.6.1.2, 1.6.1.1), encoded by pntB and pntAb and pntAa.
- ATP + NAD+ → ADP + H+ + NADP+ in the cytosol. NAD kinase (EC 2.7.1.23), encoded by ppnK.
- Apoprotein + CoA → Acyl carrier protein + H+ + Adenosine 3',5'-bisphosphate in the cytosol. Acyl-carrier protein synthase (EC 2.7.8.7), encoded by acpS.
- 5-Dehydro-D-gluconate + H+ + NADPH ⇌ D-Gluconate + NADP+ in the cytosol. 5-dehydro-D-gluconate reductase (EC 1.1.1.69), encoded by Rv2573.